Transport systems of one family in the Transporter Classification Database (Auxiliary transport proteins).

Neurexin-2 of 1712 aas and 2 TMSs, N- and C-terminal. It is a neuronal cell surface protein that may be involved in cell recognition and cell adhesion. It may also mediate intracellular signaling. Comparisons with Neurexin 1 and 3 have been published, and they serve very different functions. Neurexins may play a role in autism in mice (Arias-Aragón et al. 2025). The three human neurexins are 63 - 70% identical.
Example: Neurexin-2 of Homo sapiens
Protein: NRXN2 (Q9P2S2) - Neurexin-2 - Homo sapiens (Human) - 3 TMS - Presynaptic cell membrane / Single-pass type I membrane protein

Neurexin-1 (NRX1) of 1477 aas and 2 TMSs, one N-terminal and one C-terminal. It is a cell surface protein involved in cell-cell-interactions, exocytosis of secretory granules and regulation of signal transmission including several transport systems. Neurexin function is isoform-specific. It is found in trans-synaptic tripartite complexes which consist of one unit of the cerebellin-1 (Cbln1) hexamer, four monomeric neurexins containing a splice site 4 insertion at presynaptic terminals and the postsynaptic GluD2 dimers (Matsuda 2016). The trans-synaptic interaction of postsynaptic glutamate receptor δ2 (GluRδ2, an orthologue of TC#1.A.10.1.8) and presynaptic neurexins through cerebellin precursor protein 1 (Cbln1) mediates synapse formation in vivo in the cerebellum (Lee et al. 2012). Members of the neurexin family appear to be homologous to domains in some members of TC family 9.B.87. Neurexin-1-β (NRX1B; P58400; 472 aas with 2 TMSs, N- and C-terminal) is a neuronal cell surface protein involved in cell recognition and cell adhesion by forming intracellular junctions through binding to neuroligins. Plays a role in formation of synaptic junctions. It is a synapse organizer that provides molecular codes for synaptic plasticity (Connor and Siddiqui 2023). Major brain disorders emerge when the functions of these proteins are compromised. There are several families of these organizers that govern synapses. They are diverse, but converge on the structure, function, and plasticity of synapses (Connor and Siddiqui 2023).
Example: Neurexin-1 of Homo sapiens
Protein: NRXN1 (Q9ULB1) - Neurexin-1 - Homo sapiens (Human) - 2 TMS - Cell membrane / Single-pass type I membrane protein
Structures: 6NID

Agrin (GRN) of 2068 aas and 1 or 2 TMSs, is a heparan sulfate basal lamina glycoprotein that plays a central role in the formation and the maintenance of neuromuscular junctions (NMJs) and directs key events in postsynaptic differentiation. It is a component of the AGRN-LRP4 receptor complex that induces the phosphorylation and activation of MUSK. The activation of MUSK in myotubes induces the formation of NMJs by regulating different processes including the transcription of specific genes and the clustering of AChR in the postsynaptic membrane, the latter which requires calcium ions for clustering (Huzé et al. 2009; Zhang et al. 2011). Agrin, Lrp4, and MuSK, are required for the initial formation, subsequent maturation, and long-term stabilization of mammalian neuromuscular synapses (Koppel et al. 2019). It maky play a role in frontotemporal dementia (FTD) (Lok and Kwok 2021).
Example: Agrin of Homo sapiens
Protein: AGRN (O00468) - Agrin - Homo sapiens (Human) - 1 TMS - Cell junction

Tomoregulin-1 or transmembrane protein with EGF-like and two follistatin-like domains 1 (TMEFF1) of 270 aas and 2 TMSs, one N-terminal and the other C-terminal. It may inhibit NODAL and BMP signaling during neural patterning, and may also be a tumor suppressor in brain cancers (Gery et al. 2003). It may modulate ion channel transport and glucose metabolism (Hudlikar et al. 2021).
Example: TMEFF1 of Homo sapiens
Protein: TMEFF1 (Q8IYR6) - Tomoregulin-1 - Homo sapiens (Human) - 2 TMS - Cell membrane / Single-pass type I membrane protein

Hevin or Sparc-like protein 1, SPARCL1, also called Proliferation-inducing protein, PIG33, of 664 aas and one N-terminal TMS. It regulates Insulin-like Growth Factor (IGF) transport and uptake by Insulin-like Growth Factor Binding Proteins (IGFBPs). It is a matricellular protein involved in tissue repair and remodeling, and is crucial for initiation and development of excitatory synapses. Specifically, it is important for the AMPA receptor and its mediation of fast synaptic transmission in the central nervous system (CNS) (Wang et al. 2020). Thus, spinal Hevin is involved in the maintenance of remifentanil-induced postoperative hyperalgesia via modulating membrane trafficking of AMPA receptors (Wang et al. 2020).
Example: Hevin of Homo sapiens
Protein: SPARCL1 (Q14515) - SPARC-like protein 1 - Homo sapiens (Human) - Secreted

SPARC, with 303 aas and 1 N-terminal TMS. It may regulate cell growth through interactions with the extracellular matrix and cytokines. It binds calcium and copper, several types of collagen, albumin, thrombospondin, PDGF and cell membranes. There are two calcium binding sites; an acidic domain that binds 5 to 8 Ca2+ with a low affinity and an EF-hand loop that binds a Ca2+ ion with a high affinity. In an oxidative stress environment, neovascularization within a tumor occurs with structural deterioration and decreased perfusion capacity. One of the main regulatory mechanisms is the migration of extracellular SPARC from the endothelium to intracellular compartments via Caveolin-1 carriers (Zhao et al. 2023).
Example: SPARC of Homo sapiens
Protein: SPARC (P09486) - SPARC - Homo sapiens (Human) - Secreted

Neurexin-3 (NRX2A) of 1643 aas and 2 TMSs, N- and C-terminal. It may play a role in autism (Vaags et al. 2012).
Example: NRX2A of Homo sapiens
Protein: NRXN3 (Q9Y4C0) - Neurexin-3 - Homo sapiens (Human) - 2 TMS - Presynaptic cell membrane / Single-pass type I membrane protein

Protein: NP_001366539.1

This is The TM9 or Phg1 Targeting Receptor (Phg1) Family (TC 8.A.74).